Reactions and enzymes of one metabolic pathway
1. (-)-yatein + 2-oxoglutarate + O2 = (-)-deoxypodophyllotoxin + succinate + CO2 + H2O
   enzyme: (-)-deoxypodophyllotoxin synthase (EC 1.14.20.8)
   note: natural substrates
   ids: MetaCyc RXN-16344; BRENDA BR51567
2. (-)-deoxypodophyllotoxin + dioxygen + reduced [NADPH-hemoprotein reductase] = (-)-4'-demethyl-deoxypodophyllotoxin + formaldehyde + H2O + oxidized [NADPH-hemoprotein reductase]
   enzyme:  (EC 1.14.13.M16)
   note: natural substrates, generic, protein
   ids: MetaCyc RXN-17349
3. (-)-4'-demethyl-deoxypodophyllotoxin + dioxygen + reduced [NADPH-hemoprotein reductase] = (-)-4'-demethyl-epipodophyllotoxin + H2O + oxidized [NADPH-hemoprotein reductase]
   enzyme: (-)-4'-demethyl-deoxypodophyllotoxin 4-hydroxylase (EC 1.14.14.132)
   note: natural substrates, generic, protein
   ids: MetaCyc RXN-17350
Gene names in square brackets are Swiss-Prot proteins with that EC number.

Pathway: (-)-4'-demethyl-epipodophyllotoxin biosynthesis (MetaCyc pathway; reactions matched in BKMS-react)